Mycalamide A
KEGG compound C17008

## Properties
- Formula: C24H41NO10
- Exact mass: 503.273
- Mol weight: 503.583

## Cross-references
- CAS: 115185-92-7
- PubChem: 96023491
- ChEBI: 80857
- KNApSAcK: C00047065
- NIKKAJI: J1.319.112C J276.643D
